CD3E (Homo sapiens): relations recorded in PhosphoSitePlus

CD3E has its phosphorylation controlled by FYN [PMID 12522270, 15144186, 15570572, 15592455, 15659558, 16094384 and 13 more].